Changes in transcript abundance of genes involved in central metabolic pathways and antioxidant system when Schizochytrium sp
Transcriptome and gene expression analysis of docosahexaenoic acid producer Schizochytrium sp. under different oxygen supply conditions. Zhi-Qian Bi, et al. Biotechnol Biofuels. 2018;11:249. PMC6142690, Fig. 2

Changes in transcript abundance of genes involved in central metabolic pathways and antioxidant system when Schizochytrium sp. HX-308 was cultured with high oxygen supply condition. a Transcriptional regulation of the central carbon metabolic pathways, including glycolysis, pentose phosphate pathway, and tricarboxylic acid cycle. b Transcriptional regulation of the antioxidant defense system. Key enzymes are included in the map and presented as their names. Gene fold changes as indicated by color boxes. Glycolysis; PPP, pentose phosphate pathway; G6PD, glucose-6-phosphate dehydrogenase; 6PGD, 6-phosphogluconate dehydrogenase; EMP, Embden–Meyerhof–Parnas pathway; HK, hexokinase; PFK, phosphofructokinase; FBA, fructose-bisphosphate aldolase; PYC, pyruvate carboxylase; PK, pyruvate kinase; TCA, tricarboxylic acid; CS, citrate synthase; MDH, malate dehydrogenase; FUM, fumarate hydratase; IDH, isocitrate dehydrogenase; ME, malic enzyme; ACL, citrate lyase; KGDC, 2-oxoglutarate dehydrogenase; SDH, succinate dehydrogenase; SOD, superoxide dismutase; CAT, catalase; APX, ascorbate peroxidase; ROS, reactive oxygen species; GSH-Px, glutathione peroxidase
